2-Chloroacrylate
KEGG compound C20609
Also called: 2-Chloroacrylic acid

Properties
Formula: C3H3ClO2
Exact mass: 105.9822
Mol weight: 106.5077

Reactions
(S)-2-Chloropropanoate + NADP+ <=> 2-Chloroacrylate + NADPH + H+ (R10418, EC 1.3.1.103)

Cross-references
PubChem: 172232336
